Organism: Homo sapiens

Regulation collected from pathway and interaction resources:
1. Signalling regulators without a cited paper, each activates [this complex]: BOC, CDON, GAS1, LRP2 [KEGG-MEDICUS]

Intercellular roles and location: plasma membrane

Target: DHH+PTCH1
Identifier: complex of O43323_Q13635